Prpf40a (MGI:MGI:1860512)
Organism: Mus musculus
Type: Gene Ontology causal activity model

Annotated activities:
- Prpf40a has proline-rich region binding [PMID 17915251]
- Prpf40a has protein binding; input Fmnl3 [PMID 9171351]
- Prpf40a has protein binding [PMID 16391387]
Other statements:
- Prpf40a (located in nucleus) [PMID 11092755]